iEC1344_C: Nitrogen metabolism
Organism: Escherichia coli C
17 reactions and 22 genes.
The model file names no subsystems; reactions are grouped by the subsystem or pathway that their identifiers have in BiGG, VMH, KEGG or MetaCyc, so a group may be only a fragment of its pathway.

1. 4-(2-Aminoethyl)-1,2-benzenediol:oxygen oxidoreductase(deaminating)(flavin-containing) (42A12BOOXpp), EC 1.4.3.4, 1.4.9.2, 1.4.3.21, 1.4.99.4
   Dopamine + H2O + O2 => 3,4-Dihydroxyphenylacetaldehyde + Hydrogen peroxide + Ammonium  (periplasm)
   Genes: TynA

2. Allantoinase (ALLTN), EC 3.5.2.5
   Allantoin + H2O => Allantoate + H+  (cytosol)
   Genes: AllB

3. Carbamate kinase (CBMKr), EC 2.7.2.2
   ATP + CO2 + Ammonium <=> ADP + Carbamoyl phosphate + 2 H+  (cytosol)
   Genes: YbcF or YahI or YqeA

4. Cyanate aminohydrolase (CYNTAH), EC 4.2.1.104
   Cyanate + 3 H+ + Bicarbonate => 2 CO2 + Ammonium  (cytosol)
   Genes: CynS

5. Nitric oxide dioxygenase (NODOx), EC 1.14.12.17
   NADH + 2 Nitric oxide + 2 O2 => H+ + NAD+ + 2 Nitrate  (cytosol)
   Genes: Hmp

6. Nitric oxide dioxygenase (NODOy), EC 1.14.12.17
   NADPH + 2 Nitric oxide + 2 O2 => H+ + NADP+ + 2 Nitrate  (cytosol)
   Genes: Hmp

7. NADH:flavorubredoxin oxidoreductase (NHFRBO), EC 1.7.1.14
   H+ + NADH + 2 Nitric oxide => H2O + Nitrous oxide + NAD+  (cytosol)
   Genes: NorV and NorW

8. Nitrate reductase (Ubiquinol-8) (NO3R1bpp)
   Nitrate [periplasm] + Ubiquinol-8 [cytosol] => H2O [periplasm] + Nitrite [periplasm] + Ubiquinone-8 [cytosol]
   Genes: (NapB and NapA) and NapC and NapG and NapH

9. Nitrite Reductase (Ubiquinole-8, periplasm) (NTRIR3pp)
   2 H+ [periplasm] + Nitrite [periplasm] + 3 Ubiquinol-8 [cytosol] => 2 H2O [periplasm] + Ammonium [periplasm] + 3 Ubiquinone-8 [cytosol]
   Genes: NrfA and NrfB and NrfC and NrfD

10. Nitrite Reductase (Menaquinole-8, periplasm) (NTRIR4pp)
   2 H+ [periplasm] + 3 Menaquinol 8 [cytosol] + Nitrite [periplasm] => 2 H2O [periplasm] + 3 Menaquinone 8 [cytosol] + Ammonium [periplasm]
   Genes: NrfA and NrfB and NrfC and NrfD

11. Nitrate reductase (Menaquinol-8) (periplasm) (NO3R2bpp), EC 1.7.99.4
   Menaquinol 8 [cytosol] + Nitrate [periplasm] => H2O [periplasm] + Menaquinone 8 [cytosol] + Nitrite [periplasm]
   Genes: (NapB and NapA) and NapC

12. Oxamate transcarbamoylase (OXAMTC), EC 2.1.3.5
   Oxalureate + Phosphate => Carbamoyl phosphate + Oxamate  (cytosol)

13. Phenethylamine oxidase (PEAMNOpp), EC 1.4.3.4, 1.4.3.22, 1.4.3.21, 1.4.3.6
   H2O + O2 + Phenethylamine => Hydrogen peroxide + Ammonium + Phenylacetaldehyde  (periplasm)
   Genes: TynA

14. Tyramine:oxygen oxidoreductase(deaminating)(flavin-containing) (periplasm) (TYROXDApp), EC 1.4.3.4, 1.4.3.22, 1.4.9.2, 1.4.3.21, 1.4.99.4
   H2O + O2 + Tyramine => 4-Hydroxyphenylacetaldehyde + Hydrogen peroxide + Ammonium  (periplasm)
   Genes: TynA

15. Allophanate hydrolase (ALPHNH), EC 3.5.1.54
   Allophanate + H2O + 3 H+ => 2 CO2 + 2 Ammonium  (cytosol)
   Genes: YbgJ or YbgK

16. Ureidoglycine aminohydrolase (UGCIAMH)
   H2O + S-ureidoglycine => Ammonium + (-)-Ureidoglycolate  (cytosol)
   Genes: YlbA

17. Ureidoglycolate hydrolase (UGLYCH), EC 3.5.3.19, 3.5.1.116
   H2O + 2 H+ + (-)-Ureidoglycolate => CO2 + Glyoxylate + 2 Ammonium  (cytosol)
   Genes: AllA